Curated chemical-gene interactions, Comparative Toxicogenomics Database
Organism: Mus musculus

The compound results in increased expression of mRNA:
- Bub1, Bub1b, Ccna2, Ccnb2, Ccne1, Cdc20, Cdc25a, Cdc25b, Cdc25c, Cdc45, Cdc6, Cdc7, Cdk1, Cdk2, Cntf, Commd3, Cxcr3, Dbf4, Dck, Dtymk, E2f2, Fcgr1, Ggt1, Grap2, Gstt2, Hnrnpll, Il2ra, Il2rb, Lig1, Mcm2, Mcm3, Mcm4, Mcm5, Mcm6, Mcm7, Odc1, Orc1, Orc6, Pcna, Pkmyt1, Plk1, Pola1, Pola2, Pold3, Pole, Pole2, Pole3, Prim1, Psme4, Pttg1, Rfc3, Rfc4, Rfc5, Rnaseh2b, Rrm1, Rrm2, Skp2, Tk1, Tnfrsf19, Tnfrsf4, Tyms, Uck2 (PMID 21404309)
- Adamts15, Ankrd2, Bst2, Ccl12, Ccl2, Ccl3, Ccl4, Ccl6, Ccl7, Ccl8, Ccl9, Ccr1, Ccr2, Csf2rb, Csf2rb2, Csf3r, Cxcl1, Cxcl10, Cxcl14, Cxcl2, Cxcl5, Cxcl9, Ifit1, Il10ra, Il11, Il19, Il24, Il4ra, Inhba, Ltb, Mx2, Oasl2, Osm, Pf4, Phf11, Ppbp, Prl2c3, Tfec, Tnfsf14, Txn1, Usp18, Vegfa (PMID 19647056)
- Axl, Bmp1, Cdkl4, Cox8b, Dcpp2, Dnajb6, Eno3, Gadd45b, Hnrnph3, Hspa4, Ifna5, Il12b, Il15, Il2, Il7, L1Md-A1, Mucl1, Mup4, Nudt19, Rbl1, Rcn1, Slc7a3, Srsf7 (PMID 11379042)
- Asns, Bspry, Ccnf, Cdca2, Dusp4, Dut, Ercc6l, Ffar2, Gzma, Ifi27, Ifi44l, Ifng, Il12rb1, Ly6i, Ppa1, Rcc1, Recql4, Rtp4, Sqle, Tfdp1, Zbp1 (PMID 18242016)
- Csf2, Gzmb, Il3, Il6 (PMID 18652873)
- Il1b, Ptgs2, Tnf (PMID 16557482)
- Nos2, Rela (PMID 22200888)
- Il4 (PMID 11708898)
- Mmp13 (PMID 33911793)
- Saa1 (PMID 15944321)

The compound results in decreased expression of mRNA:
- Bmp7, Ccl21b, Ccl5, Ccr6, Cd24a, Cd33, Cd34, Cd36, Cd55, Cd55b, Cdkn1c, Cx3cl1, Cxcl12, Cxcl16, Dntt, Dpyd, Epor, Fcer2a, Ggt5, Gstm1, Gstm3, Ifngr2, Il11ra1, Il7r, Kitl, Mgst2, Tgfbr2, Tk2, Tnfsf13, Upb1 (PMID 21404309)
- Adcy6, Bpifa2, Cacnb3, Cxcl9, Cxcr4, Cyp2f2, Gzmb, Il1b, Il3, Isg15, Nfkb1, Ppp2r3a, Prol1 (PMID 11379042)
- Ccl21d, Dact1, Ear2, Fabp1, Il7, Rnase2a (PMID 18242016)
- Cxcl10 (PMID 23445166)

The compound results in increased expression of protein:
- Ifng, Il12b, Il1b, Il2, Il6 (PMID 18652873)
- Il10, Il4 (PMID 19422874)
- Il1a, Tnf (PMID 11851881)
- Mpo, Pparg (PMID 22200888)
- Saa1 (PMID 15944321)

The compound results in increased secretion of protein:
- Hexb, Il4 (PMID 29258854)

Interactions in context:
- [Dust co-treated with the compound] results in decreased expression of CLDN1 protein (PMID 33911793)
- Dust promotes the reaction [the compound results in increased expression of CXCL1 mRNA] (PMID 33911793)
- [Dust co-treated with the compound] results in increased expression of CXCL2 mRNA (PMID 33911793)
- Dust promotes the reaction [the compound results in increased expression of CXCL5 mRNA] (PMID 33911793)
- cupressuflavone inhibits the reaction [the compound results in increased secretion of HEXB protein] (PMID 29258854)
- 12-acetoxyhawtriwaic acid lactone inhibits the reaction [the compound results in increased expression of IFNG protein] (PMID 18670081)
- centipedic acid inhibits the reaction [the compound results in increased expression of IFNG protein] (PMID 18670081)
- Dexamethasone inhibits the reaction [the compound results in increased expression of IFNG protein] (PMID 18670081)
- Clofibrate inhibits the reaction [the compound results in increased expression of IL1A protein] (PMID 11851881)
- ginsenoside Re metabolite inhibits the reaction [the compound results in increased expression of IL1B mRNA] (PMID 16557482)
- ginsenoside Rh1 inhibits the reaction [the compound results in increased expression of IL1B mRNA] (PMID 16557482)
- SSTR4 gene mutant form promotes the reaction [the compound results in increased expression of IL1B protein] (PMID 19622729)
- cupressuflavone inhibits the reaction [the compound results in increased secretion of IL4 protein] (PMID 29258854)
- [Dust co-treated with the compound] results in decreased expression of LORICRIN protein (PMID 33911793)
- [Dust co-treated with the compound] results in increased expression of MMP13 mRNA (PMID 33911793)
- tetramethylpyrazine inhibits the reaction [the compound results in increased expression of MPO protein] (PMID 22200888)
- tetramethylpyrazine inhibits the reaction [the compound results in increased expression of NOS2 mRNA] (PMID 22200888)
- tetramethylpyrazine inhibits the reaction [the compound results in increased expression of PPARG protein] (PMID 22200888)
- ginsenoside Re metabolite inhibits the reaction [the compound results in increased expression of PTGS2 mRNA] (PMID 16557482)
- ginsenoside Rh1 inhibits the reaction [the compound results in increased expression of PTGS2 mRNA] (PMID 16557482)
- tetramethylpyrazine inhibits the reaction [the compound results in increased expression of PTGS2 mRNA] (PMID 22200888)
- tetramethylpyrazine inhibits the reaction [the compound results in increased expression of RELA mRNA] (PMID 22200888)
- SSTR4 gene mutant form promotes the reaction [the compound results in increased expression of TNF protein] (PMID 19622729)
- SSTR4 results in decreased susceptibility to the compound (PMID 19622729)
- [Dust co-treated with the compound] results in decreased expression of TJP1 protein (PMID 33911793)
- Clofibrate inhibits the reaction [the compound results in increased expression of TNF protein] (PMID 11851881)
- ginsenoside Re metabolite inhibits the reaction [the compound results in increased expression of TNF mRNA] (PMID 16557482)
- ginsenoside Rh1 inhibits the reaction [the compound results in increased expression of TNF mRNA] (PMID 16557482)
- tetramethylpyrazine inhibits the reaction [the compound results in increased expression of TNF mRNA] (PMID 22200888)

Effects on cell and tissue processes:
- Dust promotes the reaction [the compound results in increased inflammatory response], in Ear, Epidermis (PMID 33911793)
- Dust promotes the reaction [the compound results in increased inflammatory response], in Ear, Dermis (PMID 33911793)
- the compound results in increased inflammatory response, in Ear, Epidermis (PMID 33911793)
- the compound results in increased inflammatory response, in Ear, Dermis (PMID 33911793)
- the compound results in increased leukocyte migration involved in inflammatory response, in Ear Auricle, Dermis (PMID 28826779)
- the compound results in increased positive regulation of cell population proliferation, in Lymph Nodes (PMID 28826779)
- Betamethasone inhibits the reaction [the compound results in increased positive regulation of cellular extravasation], in Ear, Skin (PMID 8273557)
- ETH 615 inhibits the reaction [the compound results in increased positive regulation of cellular extravasation], in Ear, Skin (PMID 8273557)
- the compound results in increased positive regulation of cellular extravasation, in Ear, Skin (PMID 8273557)

Compound: Oxazolone (MeSH D010081)
